OptFlux repository model iCyc792: Reactions with no subsystem (part 2 of 2)
Organism: an organism that the file does not name
296 reactions and 173 genes.

- H2O + 2-Acyl-sn-glycero-3-phosphoglycerol octadecanoyl ⇌ H+ + ocdca + Glycerophosphoglycerol in the cytosol. Lysophospholipase L2 (2-acylglycerophosphoglycerol, n-C18:0) (EC 3.1.1.5), encoded by (PCC7424_3691) and (PCC7424_0233).
- H2O + 2-Acyl-sn-glycero-3-phosphoglycerol dodecanoyl ⇌ H+ + ddca + Glycerophosphoglycerol in the cytosol. Lysophospholipase L2 (2-acylglycerophosphoglycerol, n-C12:0) (EC 3.1.1.5), encoded by (PCC7424_3691) and (PCC7424_0233).
- H2O + 2-Acyl-sn-glycero-3-phosphoglycerol tetradecanoyl ⇌ H+ + Myristic acid + Glycerophosphoglycerol in the cytosol. Lysophospholipase L2 (2-acylglycerophosphoglycerol, n-C14:0) (EC 3.1.1.5), encoded by (PCC7424_3691) and (PCC7424_0233).
- H2O + 2-Acyl-sn-glycero-3-phosphoglycerol hexadec-9-enoyl ⇌ H+ + hexadecenoate + Glycerophosphoglycerol in the cytosol. Lysophospholipase L2 (2-acylglycerophosphoglycerol, n-C16:1) (EC 3.1.1.5), encoded by (PCC7424_3691) and (PCC7424_0233).
- H2O + 2-Acyl-sn-glycero-3-phosphoglycerol octadec-11-enoyl ⇌ H+ + octadecenoate + Glycerophosphoglycerol in the cytosol. Lysophospholipase L2 (2-acylglycerophosphoglycerol, n-C18:1) (EC 3.1.1.5), encoded by (PCC7424_3691) and (PCC7424_0233).
- H2O + Glycerophosphoglycerol → Glycerol-3-phosphate + Glycerol in the cytosol. Glycerophosphodiester phosphodiesterase (Glycerophosphoglycerol) (EC 3.1.4.46), encoded by PCC7424_5253 or PCC7424_0695.
- H2O + 2-Glyceride ⇌ H+ + Glycerol + Carboxylic acid in the cytosol. Glycerol-ester acylhydrolase (EC 3.1.1.23), encoded by PCC7424_3691.
- H+ + ATP + CoA + octadecenoate → PPi + AMP + Octadecenoyl-CoA in the cytosol. fatty-acid--CoA ligase (octadecenoate) (EC 6.2.1.3), encoded by PCC7424_0439 or PCC7424_0824 or PCC7424_2736 or PCC7424_4985 or PCC7424_5750 or PCC7424_5751 or PCC7424_5752 or PCC7424_5753 or PCC7424_5756 or PCC7424_5757 or PCC7424_5870 or PCC7424_5871 or PCC7424_5872.
- O2 + H+ + NADPH + Octadecenoyl-CoA → 2 H2O + NADP + Octadecynoyl-CoA in the cytosol. Oleoyl-CoA desaturase (n-C18:1CoA -> n-C18:2CoA) (EC 1.14.19.1), encoded by PCC7424_2396.
- H+ + ATP + CoA + hexadecenoate → PPi + AMP + Hexadecenoyl-CoA in the cytosol. fatty-acid--CoA ligase (hexadecenoate), peroxisomal (EC 6.2.1.3), encoded by PCC7424_0439 or PCC7424_0824 or PCC7424_2736 or PCC7424_4985 or PCC7424_5750 or PCC7424_5751 or PCC7424_5752 or PCC7424_5753 or PCC7424_5756 or PCC7424_5757 or PCC7424_5870 or PCC7424_5871 or PCC7424_5872.
- H+ + ATP + CoA + tetradecenoate ⇌ PPi + AMP + Tetradecenoyl-CoA in the cytosol. fatty-acid--CoA ligase (tetradecenoate), peroxisomal (EC 6.2.1.3), encoded by PCC7424_0439 or PCC7424_0824 or PCC7424_2736 or PCC7424_4985 or PCC7424_5750 or PCC7424_5751 or PCC7424_5752 or PCC7424_5753 or PCC7424_5756 or PCC7424_5757 or PCC7424_5870 or PCC7424_5871 or PCC7424_5872.
- O2 + H+ + NADPH + Myristoyl-CoA → 2 H2O + NADP + Tetradecenoyl-CoA in the cytosol. Myristicoyl-CoA desaturase (n-C14:0CoA -> n-C14:1CoA) (EC 1.14.19.1), encoded by PCC7424_2396.
- CTP + 1,2-dihexadec-9-enoyl-sn-glycerol 3-phosphate → PPi + CDP-1,2-dihexadec-9-enoylglycerol in the cytosol. CDP-diacylglycerol synthetase (n-C16:1) (EC 2.7.7.41), encoded by PCC7424_3431.
- H2O + 1,2-dihexadec-9-enoyl-sn-glycerol 3-phosphate → H+ + Phosphate + 1,2-Diacyl-sn-glycerol dihexadec-9-enoyl in the cytosol. Phosphatidate phosphatase (n-C16:1) (EC 3.1.3.4), encoded by PCC7424_0061.
- UDP-galactose + 1,2-Diacyl-sn-glycerol dihexadec-9-enoyl → H+ + UDP + 1,2-Diacyl-3-beta-D-galactosyl-sn-glycerol (n-C16:1) in the cytosol. Galactosyltransferase (n-C16:1) (EC 2.4.1.6), encoded by PCC7424_2830.
- UDP-galactose + 1,2-Diacyl-3-beta-D-galactosyl-sn-glycerol (n-C16:1) → UDP + Digalactosyl-diacylglycerol(n-C16:1) in the cytosol. Digalactosyldiacylglycerol synthase (n-C16:1) (EC 2.4.1.241), encoded by PCC7424_2830.
- ATP + 1,2-Diacyl-sn-glycerol dihexadec-9-enoyl → ADP + 1,2-dihexadec-9-enoyl-sn-glycerol 3-phosphate in the cytosol. diacylglycerol kinase (n-C16:1) (EC 2.7.1.107), encoded by PCC7424_2712.
- H2O + UDP-6-sulfoquinovose + 1,2-Diacyl-sn-glycerol dihexadec-9-enoyl → H+ + UDP + Sulfoquinovosyldiacylglycerol (n-C16:1) in the cytosol. Sulfoquinovosyltransferase (n-C16:1) (EC 2.4.1.-), encoded by PCC7424_4916.
- O2 + H+ + NADPH + Stearoyl-[acyl-carrier protein] → 2 H2O + NADP + Octadecenoyl-ACP in the cytosol. Octadecanoyl-ACP desaturase (n-C18:0ACP -> n-C18:1ACP) (EC 1.14.19.2), encoded by PCC7424_5567 or PCC7424_3349.
- O2 + H+ + NADPH + Octadecenoyl-ACP → 2 H2O + NADP + Octadecynoyl-ACP in the cytosol. Octadecenoyl-ACP desaturase (n-C18:1ACP -> n-C18:2ACP), no gene assigned.
- O2 + H+ + NADPH + Octadecynoyl-ACP → 2 H2O + NADP + alpha-Linolenoyl-ACP in the cytosol. Octadecynoyl-ACP desaturase (n-C18:2ACP -> n-C18:3ACP), no gene assigned.
- ATP + D-Fructose → ADP + D-fructose-6-phosphate in the cytosol. ATP:D-fructose 6-phosphotransferase (EC 2.7.1.4), encoded by PCC7424_0266.
- D-mannose-6-phosphate ⇌ D-fructose-6-phosphate in the cytosol. D-Mannose-6-phosphate ketol-isomerase (EC 5.3.1.8), encoded by PCC7424_3325 or PCC7424_0054.
- D-glucose-6-phosphate ⇌ D-fructose-6-phosphate in the cytosol. D-Glucose-6-phosphate ketol-isomerase (EC 5.3.1.9), encoded by PCC7424_3777.
- ATP + L-Glutamine + Glu-tRNA(Gln) → L-Glutamate + H+ + ADP + Phosphate + Gln-tRNA(Gln) in the cytosol. Glu-tRNA(Gln):L-glutamine amido-ligase(ADP-forming) (EC 6.3.5.7), encoded by PCC7424_3567 and PCC7424_3997 and PCC7424_4217.
- H2O + Glycerone-phosphate → H+ + Phosphate + Glycerone in the cytosol. Glycerone phosphate phosphohydrolase (alkaline optimum) (EC 3.1.3.1), encoded by PCC7424_0398 or PCC7424_1242 or PCC7424_1247 or PCC7424_1973 or PCC7424_1997.
- H2O + 1,3-Bisphospho-D-glycerate → 2 H+ + Phosphate + 3-Phosphoglycerate in the cytosol. 3-Phospho-D-glyceroyl phosphate phosphohydrolase (EC 3.6.1.7), encoded by PCC7424_4069.
- H2O + ATP → H+ + ADP + Phosphate in the cytosol. ATP maintenance (EC 3.6.1.15), encoded by PCC7424_0358.
- NAD + 2-Ethyl-3-hydroxysuccinate ⇌ NADH + CO2 + 2-Oxovalerate in the cytosol. erythro ethyl malate dehydrogenase (EC 1.1.1.85), encoded by PCC7424_4657.
- H+ + 2-Oxovalerate → CO2 + Butanal in the cytosol. rxn2ketob (EC 4.1.1.1), encoded by PCC7424_4879.
- H2O + N-Acetylmuramoyl-Ala → L-Alanine + N-Acetyl-D-muramoate in the cytosol. N-Acetylmuramoyl-Ala amidohydrolase (EC 3.5.1.28), encoded by PCC7424_1798 or PCC7424_3123 or PCC7424_3265.
- L-Alanine + GSH → Cys-Gly + 5-L-Glutamyl-L-alanine in the cytosol. g-glutamyltransferase (EC 2.3.2.2), encoded by PCC7424_3089 or PCC7424_3495.
- 5-L-Glutamyl-L-alanine → L-Alanine + 5-Oxoproline in the cytosol. gamma-glutamylcyclotransferase, encoded by PCC7424_4209.
- Dethiobiotin + L-Cysteine ⇌ L-Alanine + 2 H+ + BIOT in the cytosol. biotin synthase (ala-L producing), encoded by PCC7424_4971 and (PCC7424_0041 or PCC7424_2122 or PCC7424_4732 or PCC7424_2295).
- Dethiobiotin + 2 S ⇌ BIOT + H2S in the cytosol. Dethiobiotin:sulfur sulfurtransferase (EC 2.8.1.6), encoded by PCC7424_4971.
- 2 H+ + 2 GSH + Arsenate → H2O + Oxidized glutathione + Arsenite in the cytosol. arsenate reductase (EC 1.20.4.1), encoded by PCC7424_3332.
- O2 + NH3 + (6R)-6-(L-erythro-1,2-Dihydroxypropyl)-5,6,7,8-tetrahydro-4a-hydroypterin → 2 H2O + Dihydrobiopterin in the cytosol. 4a-hydroxytetrahydrobiopterin dehydratase (EC 4.2.1.96), encoded by PCC7424_2924 or PCC7424_3378.
- ATP + PPi → ADP + Triphosphate in the cytosol. polyphosphate kinase (EC 2.7.4.1), encoded by PCC7424_1280.
- H2O + Triphosphate → PPi + Phosphate in the cytosol. Triphosphate phosphohydrolase (EC 3.6.1.1), encoded by PCC7424_3268.
- Succinylbenzoyl-CoA → CoA + 1-4-Dihydroxy-2-naphthoate in the cytosol. O-Succinylbenzoyl-CoA 1,4-dihydroxy-2-naphthoate-lyase (EC 4.1.3.36), encoded by PCC7424_1611.
- Geranyldiphosphate + 7 Isopentenyldiphosphate → 7 PPi + Solanesyl diphosphate in the cytosol. all-trans-nonaprenyl-diphosphate synthase [geranyl-diphosphate specific] (EC 2.5.1.84), encoded by PCC7424_1227.
- H+ + Homogentisate + Solanesyl diphosphate ⇌ CO2 + PPi + 2-methyl-6-solanyl-1,4-benzoquinone in the cytosol. homogentisate solanyltransferase, encoded by PCC7424_0002.
- H2O + Inosine → D-Ribose + HYXN in the cytosol. purine nucleosidase (inosine) (EC 3.2.2.1), encoded by PCC7424_0624.
- H2O + dITP → H+ + Phosphate + dIDP in the cytosol. dITP phosphohydrolase (EC 3.6.1.15), encoded by PCC7424_0358.
- H2O + dGTP → H+ + Phosphate + dGDP in the cytosol. dGTP phosphohydrolase (EC 3.6.1.15), encoded by PCC7424_0358.
- GMP + dATP → GDP + dADP in the cytosol. guanylate kinase (GMP:dATP) (EC 2.7.4.8), encoded by PCC7424_3426.
- 5 ADPglucose → 5 H+ + 5 ADP + Amylose in the cytosol. glycogen synthase (ADPGlc) (EC 2.4.1.21), encoded by PCC7424_1949 or PCC7424_4463.
- Amylose → Glycogen in the cytosol. 1,4-alpha-glucan branching enzyme (EC 2.4.1.18), encoded by PCC7424_3692 or PCC7424_1226 or PCC7424_4362.
- H2O + Adenosine 3-5-bisphosphate → H+ + AMP + Phosphate in the cytosol. Adenosine 3',5'-bisphosphate 3'(2')-phosphohydrolase (EC 3.1.3.7), encoded by PCC7424_4754.
- Citramalate ⇌ H2O + Citraconate in the cytosol. (R)-2-Methylmalate hydro-lyase (EC 4.2.1.35), encoded by PCC7424_0849 and PCC7424_3629.
- ALCTT ⇌ 2-Oxo-3-hydroxyisovalerate in the cytosol. 2-Acetolactate methylmutase (EC 1.1.1.86), encoded by PCC7424_2051.
- 2-Oxobutyrate + 2-Hydroxyethyl-ThPP → TPP + 2-Aceto-2-hydroxybutanoate in the cytosol. (S)-2-Aceto-2-hydroxybutanoate pyruvate-lyase (carboxylating) (EC 2.2.1.6), encoded by PCC7424_4988.
- S-Adenosyl-L-methionine + Tetrahydropteroyltri-L-glutamate → H+ + S-Adenosyl-homocysteine + 5-Methyltetrahydropteroyltri-L-glutamate in the cytosol. Methyltransferase (EC 2.1.1.-), encoded by PCC7424_3791 or PCC7424_2090 or PCC7424_5223 or PCC7424_0878 or PCC7424_0747.
- H2O + 2 ATP + 2 L-Glutamine + Hydrogenobyrinate → 2 L-Glutamate + H+ + 2 ADP + PPi + Hydrogenobyrinate diamide in the cytosol. Hydrogenobyrinate a,c diamide synthase, encoded by PCC7424_1500.
- H2O + hemeO → 4 H+ + hemeA in the cytosol. Heme A synthase, encoded by PCC7424_3689.
- H2O + dATP → H+ + PPi + dAMP in the cytosol. Nucleoside triphosphate pyrophosphorylase (datp) (EC 3.6.1.-), encoded by PCC7424_0531.
- H2O + TTP → H+ + PPi + dTMP in the cytosol. Nucleoside triphosphate pyrophosphorylase (dttp) (EC 3.6.1.-), encoded by PCC7424_0531.
- H2O + ATP + CO2 + AIR → 2 H+ + ADP + Phosphate + 5'-Phosphoribosyl-4-carboxy-5-aminoimidazole in the cytosol. phosphoribosylaminoimidazole carboxylase (ATP-dependent), encoded by PCC7424_2900 and PCC7424_1116.
- ATP + L-Cysteine + 1-deoxy-D-xylulose5-phosphate + L-Tyrosine → H2O + L-Alanine + H+ + CO2 + PPi + AMP + 4-Methyl-5--2-phosphoethyl-thiazole + 4-Hydroxy-benzylalcohol in the cytosol. thiazole phosphate synthesis, encoded by PCC7424_1568.
- H2O + AIR → 0.5 O2 + 2 H+ + Phosphate + Glycolaldehyde + Toxopyrimidine in the cytosol. 4-amino-5-hydroxymethyl-2-methylpyrimidine synthetase, encoded by PCC7424_1908.
- Propionyl-CoA + Chenodeoxyglycocholoyl-CoA ⇌ CoA + 3alpha,7alpha-Dihydroxy-5beta-24-oxocholestanoyl-CoA in the cytosol. Propanoyl-CoA:acetyl-CoA C-acyltransferase (EC 2.3.1.16), encoded by PCC7424_0494.
- CoA + 3-Oxostearoyl-CoA ⇌ Acetyl-CoA + Palmitoyl-CoA in the cytosol. 3-ketoacyl-CoA thiolase (EC 2.3.1.16), encoded by PCC7424_0494.
- CoA + 3-Oxohexacosyl-CoA ⇌ Acetyl-CoA + Lignoceroyl-CoA in the cytosol. acetyl-CoA acyltransferase (tetracosanoyl-CoA), peroxisomal (EC 2.3.1.16), encoded by PCC7424_0494.
- Acetyl-CoA + Maltose → CoA + Acetyl-maltose in the cytosol. Acetyl-CoA:maltose O-acetyltransferase (EC 2.3.1.79), encoded by PCC7424_1146.
- Acetyl-CoA + D-Glucose → CoA + 6-Acetyl-D-glucose in the cytosol. D-glucose O-acetyltransferase (EC 2.3.1.79), encoded by PCC7424_1146.
- Acetyl-CoA + Glycine ⇌ CoA + 2-Amino-acetoacetate in the cytosol. Acetyl-CoA:glycine C-acetyltransferase (EC 2.3.1.29), encoded by PCC7424_2980.
- Acetyl-CoA + Chloramphenicol → CoA + Chloramphenicol 3-acetate in the cytosol. Acetyl-CoA:chloramphenicol O3-acetyltransferase (EC 2.3.1.28), encoded by PCC7424_4048.
- O2 + H+ + NADPH + Palmitoyl-CoA → 2 H2O + NADP + Hexadecenoyl-CoA in the cytosol. Palmitoyl-CoA desaturase (n-C16:0CoA -> n-C16:1CoA) (EC 1.14.19.1), encoded by PCC7424_2396.
- O2 + H+ + NADPH + strcoa → 2 H2O + NADP + Octadecenoyl-CoA in the cytosol. stearoyl-CoA desaturase (n-C18:0CoA -> n-C18:1CoA) (EC 1.14.19.1), encoded by PCC7424_2396.
- NAD + 5beta-Cholestane-3alpha,7alpha,26-triol ⇌ NADH + H+ + 3alpha,7alpha-Dihydroxy-5beta-cholestan-26-al in the cytosol. rxn03282 (EC 1.1.1.1), encoded by (PCC7424_3674) and (PCC7424_5216).
- NAD + Secondary alcohol ⇌ NADH + H+ + Ketone in the cytosol. Secondary_alcohol:NAD+ oxidoreductase (EC 1.1.1.1), encoded by (PCC7424_3674) and (PCC7424_5216).
- NAD + R-CHOH-R' ⇌ NADH + H+ + R-CO-R' in the cytosol. Secondary_alcohol:NAD+ oxidoreductase (EC 1.1.1.1), encoded by (PCC7424_3674) and (PCC7424_5216).
- H2O + 1-Alkenylglycerophosphocholine → H+ + Glycerophosphocholine + Alkenate in the cytosol. 1-(1-Alkenyl)-sn-glycero-3-phosphocholine acylhydrolase (EC 3.1.1.5), encoded by (PCC7424_3691) and (PCC7424_0233).
- H2O + 1-tetradec-7-enoyl-sn-glycerol 3-phosphate → H+ + Glycerol-3-phosphate + tetradecenoate in the cytosol. Lysophospholipase L1 (2-acylglycerophosphotidate, n-C14:1) (periplasm) (EC 3.1.1.5), encoded by (PCC7424_3691) and (PCC7424_0233).
- H2O + 2-tetradec-7-enoyl-sn-glycerol 3-phosphate → H+ + Glycerol-3-phosphate + tetradecenoate in the cytosol. Lysophospholipase L2 (2-acylglycerophosphotidate, n-C14:1) (EC 3.1.1.5), encoded by (PCC7424_3691) and (PCC7424_0233).
- H2O + 2-Acyl-sn-glycero-3-phosphoethanolamine tetradec-7-enoyl → H+ + Glycerophosphoethanolamine + tetradecenoate in the cytosol. Lysophospholipase L2 (2-acylglycerophosphoethanolamine, n-C14:1) (EC 3.1.1.5), encoded by (PCC7424_3691) and (PCC7424_0233).
- H2O + 2-Acyl-sn-glycero-3-phosphoglycerol tetradec-7-enoyl → H+ + tetradecenoate + Glycerophosphoglycerol in the cytosol. Lysophospholipase L2 (2-acylglycerophosphoglycerol, n-C14:1) (EC 3.1.1.5), encoded by (PCC7424_3691) and (PCC7424_0233).
- NADH + H+ + Q → NAD + QH2 in the cytosol. NADH:ubiquinone oxidoreductase (EC 1.6.5.3), encoded by PCC7424_1375.
- H2O + L-Arabinono-1,5-lactone → H+ + L-Arabinonate in the cytosol. L-Arabinono-1,5-lactone lactonohydrolase (EC 3.1.1.17), encoded by PCC7424_0063.
- H+ + ATP + CoA + fa11 → PPi + AMP + fa11coa in the cytosol. FACOAL170(ISO) (EC 6.2.1.3), encoded by PCC7424_0439 or PCC7424_0824 or PCC7424_2736 or PCC7424_4985 or PCC7424_5750 or PCC7424_5751 or PCC7424_5752 or PCC7424_5753 or PCC7424_5756 or PCC7424_5757 or PCC7424_5870 or PCC7424_5871 or PCC7424_5872.
- H+ + ATP + CoA + fa12 → PPi + AMP + fa12coa in the cytosol. FACOAL170(anteiso) (EC 6.2.1.3), encoded by PCC7424_0439 or PCC7424_0824 or PCC7424_2736 or PCC7424_4985 or PCC7424_5750 or PCC7424_5751 or PCC7424_5752 or PCC7424_5753 or PCC7424_5756 or PCC7424_5757 or PCC7424_5870 or PCC7424_5871 or PCC7424_5872.
- H+ + ATP + CoA + fa6 → PPi + AMP + fa6coa in the cytosol. FACOAL160(ISO) (EC 6.2.1.3), encoded by PCC7424_0439 or PCC7424_0824 or PCC7424_2736 or PCC7424_4985 or PCC7424_5750 or PCC7424_5751 or PCC7424_5752 or PCC7424_5753 or PCC7424_5756 or PCC7424_5757 or PCC7424_5870 or PCC7424_5871 or PCC7424_5872.
- H+ + ATP + CoA + fa3 → PPi + AMP + fa3coa in the cytosol. FACOAL150(ISO) (EC 6.2.1.3), encoded by PCC7424_0439 or PCC7424_0824 or PCC7424_2736 or PCC7424_4985 or PCC7424_5750 or PCC7424_5751 or PCC7424_5752 or PCC7424_5753 or PCC7424_5756 or PCC7424_5757 or PCC7424_5870 or PCC7424_5871 or PCC7424_5872.
- H+ + ATP + CoA + fa4 → PPi + AMP + fa4coa in the cytosol. FACOAL150(anteiso) (EC 6.2.1.3), encoded by PCC7424_0439 or PCC7424_0824 or PCC7424_2736 or PCC7424_4985 or PCC7424_5750 or PCC7424_5751 or PCC7424_5752 or PCC7424_5753 or PCC7424_5756 or PCC7424_5757 or PCC7424_5870 or PCC7424_5871 or PCC7424_5872.
- H+ + ATP + CoA + fa1 → PPi + AMP + fa1coa in the cytosol. FACOAL140(ISO) (EC 6.2.1.3), encoded by PCC7424_0439 or PCC7424_0824 or PCC7424_2736 or PCC7424_4985 or PCC7424_5750 or PCC7424_5751 or PCC7424_5752 or PCC7424_5753 or PCC7424_5756 or PCC7424_5757 or PCC7424_5870 or PCC7424_5871 or PCC7424_5872.
- H+ + ATP + CoA + hexacosanoate → PPi + AMP + Hexacosanoyl-CoA in the cytosol. fatty-acid--CoA ligase (n-C26:0), peroxisomal (EC 6.2.1.3), encoded by PCC7424_0439 or PCC7424_0824 or PCC7424_2736 or PCC7424_4985 or PCC7424_5750 or PCC7424_5751 or PCC7424_5752 or PCC7424_5753 or PCC7424_5756 or PCC7424_5757 or PCC7424_5870 or PCC7424_5871 or PCC7424_5872.
- H+ + ATP + CoA + tetracosanoate → PPi + AMP + Lignoceroyl-CoA in the cytosol. fatty-acid--CoA ligase (n-C24:0), peroxisomal (EC 6.2.1.3), encoded by PCC7424_0439 or PCC7424_0824 or PCC7424_2736 or PCC7424_4985 or PCC7424_5750 or PCC7424_5751 or PCC7424_5752 or PCC7424_5753 or PCC7424_5756 or PCC7424_5757 or PCC7424_5870 or PCC7424_5871 or PCC7424_5872.
- H+ + ATP + CoA + octadecynoate → PPi + AMP + Octadecynoyl-CoA in the cytosol. fatty-acid--CoA ligase (octadecynoate) (EC 6.2.1.3), encoded by PCC7424_0439 or PCC7424_0824 or PCC7424_2736 or PCC7424_4985 or PCC7424_5750 or PCC7424_5751 or PCC7424_5752 or PCC7424_5753 or PCC7424_5756 or PCC7424_5757 or PCC7424_5870 or PCC7424_5871 or PCC7424_5872.
- ATP + CoA + Fatty acid (Iso-C16:1) ⇌ PPi + AMP + Iso-C16:1 CoA in the cytosol. fatty-acid--CoA ligase (Iso-C16:1) (EC 6.2.1.3), encoded by PCC7424_0439 or PCC7424_0824 or PCC7424_2736 or PCC7424_4985 or PCC7424_5750 or PCC7424_5751 or PCC7424_5752 or PCC7424_5753 or PCC7424_5756 or PCC7424_5757 or PCC7424_5870 or PCC7424_5871 or PCC7424_5872.
- ATP + CoA + Fatty acid (Anteiso-C17:1) ⇌ PPi + AMP + Anteiso-C17:1 CoA in the cytosol. fatty-acid--CoA ligase (anteiso-C17:1) (EC 6.2.1.3), encoded by PCC7424_0439 or PCC7424_0824 or PCC7424_2736 or PCC7424_4985 or PCC7424_5750 or PCC7424_5751 or PCC7424_5752 or PCC7424_5753 or PCC7424_5756 or PCC7424_5757 or PCC7424_5870 or PCC7424_5871 or PCC7424_5872.
- ATP + CoA + Fatty acid (Iso-C17:1) ⇌ PPi + AMP + Iso-C17:1 CoA in the cytosol. fatty-acid--CoA ligase (Iso-C17:1) (EC 6.2.1.3), encoded by PCC7424_0439 or PCC7424_0824 or PCC7424_2736 or PCC7424_4985 or PCC7424_5750 or PCC7424_5751 or PCC7424_5752 or PCC7424_5753 or PCC7424_5756 or PCC7424_5757 or PCC7424_5870 or PCC7424_5871 or PCC7424_5872.
- H+ + ATP + CoA + fa1 → PPi + AMP + Iso-C14:0 CoA in the cytosol. fatty-acid--CoA ligase (Iso-C14:0) (EC 6.2.1.3), encoded by PCC7424_0439 or PCC7424_0824 or PCC7424_2736 or PCC7424_4985 or PCC7424_5750 or PCC7424_5751 or PCC7424_5752 or PCC7424_5753 or PCC7424_5756 or PCC7424_5757 or PCC7424_5870 or PCC7424_5871 or PCC7424_5872.
- H+ + ATP + CoA + fa4 → PPi + AMP + Anteiso-C15:0 CoA in the cytosol. fatty-acid--CoA ligase (anteiso-C15:0) (EC 6.2.1.3), encoded by PCC7424_0439 or PCC7424_0824 or PCC7424_2736 or PCC7424_4985 or PCC7424_5750 or PCC7424_5751 or PCC7424_5752 or PCC7424_5753 or PCC7424_5756 or PCC7424_5757 or PCC7424_5870 or PCC7424_5871 or PCC7424_5872.
- H+ + ATP + CoA + fa3 → PPi + AMP + Iso-C15:0 CoA in the cytosol. fatty-acid--CoA ligase (Iso-C15:0) (EC 6.2.1.3), encoded by PCC7424_0439 or PCC7424_0824 or PCC7424_2736 or PCC7424_4985 or PCC7424_5750 or PCC7424_5751 or PCC7424_5752 or PCC7424_5753 or PCC7424_5756 or PCC7424_5757 or PCC7424_5870 or PCC7424_5871 or PCC7424_5872.
- H+ + ATP + CoA + fa6 → PPi + AMP + Iso-C16:0 CoA in the cytosol. fatty-acid--CoA ligase (Iso-C16:0) (EC 6.2.1.3), encoded by PCC7424_0439 or PCC7424_0824 or PCC7424_2736 or PCC7424_4985 or PCC7424_5750 or PCC7424_5751 or PCC7424_5752 or PCC7424_5753 or PCC7424_5756 or PCC7424_5757 or PCC7424_5870 or PCC7424_5871 or PCC7424_5872.
- H+ + ATP + CoA + fa12 → PPi + AMP + Anteiso-C17:0 CoA in the cytosol. fatty-acid--CoA ligase (anteiso-C17:0) (EC 6.2.1.3), encoded by PCC7424_0439 or PCC7424_0824 or PCC7424_2736 or PCC7424_4985 or PCC7424_5750 or PCC7424_5751 or PCC7424_5752 or PCC7424_5753 or PCC7424_5756 or PCC7424_5757 or PCC7424_5870 or PCC7424_5871 or PCC7424_5872.
- H+ + ATP + CoA + fa11 → PPi + AMP + Iso-C17:0 CoA in the cytosol. fatty-acid--CoA ligase (Iso-C17:0) (EC 6.2.1.3), encoded by PCC7424_0439 or PCC7424_0824 or PCC7424_2736 or PCC7424_4985 or PCC7424_5750 or PCC7424_5751 or PCC7424_5752 or PCC7424_5753 or PCC7424_5756 or PCC7424_5757 or PCC7424_5870 or PCC7424_5871 or PCC7424_5872.
- H2O + Penicillin G → H+ + Benzylpenicilloic acid in the cytosol. rxn11599 (EC 3.5.2.6), encoded by PCC7424_0491 or PCC7424_1311.
- H+ + NADPH + 3-Oxodecanoyl-CoA ⇌ NADP + (R)-Hydroxydecanoyl-CoA in the cytosol. (3R)-3-Hydroxyacyl-CoA:NADP+ oxidoreductase (EC 1.1.1.36), encoded by PCC7424_0495.
- H+ + NADPH + 3-Oxododecanoyl-CoA ⇌ NADP + (R)-3-Hydroxydodecanoyl-CoA in the cytosol. (R)-Hydroxyacyl-CoA:NADP oxidoreductase (EC 1.1.1.36), encoded by PCC7424_0495.
- H+ + NADPH + 3-Oxotetradecanoyl-CoA ⇌ NADP + (R)-3-hydroxytetradecanoyl-coa in the cytosol. (3R)-3-Hydroxyacyl-CoA:NADP+ oxidoreductase (EC 1.1.1.36), encoded by PCC7424_0495.
- H+ + NADPH + 3-Oxohexanoyl-CoA ⇌ NADP + (R)-Hydroxyhexanoyl-CoA in the cytosol. (3R)-3-Hydroxyacyl-CoA:NADP+ oxidoreductase (EC 1.1.1.36), encoded by PCC7424_0495.
- H+ + NADPH + 3-Oxooctanoyl-CoA ⇌ NADP + (R)-Hydroxyoctanoyl-CoA in the cytosol. (3R)-3-Hydroxyacyl-CoA:NADP+ oxidoreductase (EC 1.1.1.36), encoded by PCC7424_0495.
- H2O + N-Acyl-L-amino acid → H+ + Carboxylic acid + L-Amino acid in the cytosol. N-Acyl-L-amino-acid amidohydrolase (EC 3.5.1.14), encoded by PCC7424_0634.
- H2O + two disacharide linked murein units, pentapeptide crosslinked tetrapeptide (A2pm->D-ala) (middle of chain) ⇌ D-Alanine + two disacharide linked murein units, tetrapeptide corsslinked tetrapeptide (A2pm->D-ala) (middle of chain) in the cytosol. murein D,D-carboxypeptidase (murein5px4p) (periplasm) (EC 3.4.16.4), encoded by PCC7424_1196 or PCC7424_2382 or PCC7424_4333 or PCC7424_4925 or PCC7424_1041.
- H2O + three disacharide linked murein units (pentapeptide crosslinked tetrapeptide (A2pm->D-ala) tetrapeptide corsslinked tetrapeptide (A2pm->D-ala)) (middle of chain) ⇌ D-Alanine + three disacharide linked murein units (tetrapeptide crosslinked tetrapeptide (A2pm->D-ala) & tetrapeptide corsslinked tetrapeptide (A2pm->D-ala)) (middle of chain) in the cytosol. murein D,D-carboxypeptidase (murein5px4px4p) (periplasm) (EC 3.4.16.4), encoded by PCC7424_1196 or PCC7424_2382 or PCC7424_4333 or PCC7424_4925 or PCC7424_1041.
- D-Alanine + two linked disacharide tetrapeptide and tripeptide murein units (uncrosslinked, middle of chain) → H2O + two linked disacharide pentapeptide and tripeptide murein units (uncrosslinked, middle of chain) in the cytosol. murein D,D-carboxypeptidase (murein5p3p) (periplasm) (EC 3.4.16.4), encoded by PCC7424_1196 or PCC7424_2382 or PCC7424_4333 or PCC7424_4925 or PCC7424_1041.
- Ala-Ala + two linked disacharide pentapeptide and tripeptide murein units (uncrosslinked, middle of chain) → H2O + two linked disacharide pentapeptide murein units (uncrosslinked, middle of chain) in the cytosol. murein L,D-carboxypeptidase (murein5p5p) (periplasm) (EC 3.4.17.13), encoded by PCC7424_2258 or PCC7424_2668.
- H2O + two linked disacharide pentapeptide murein units (uncrosslinked, middle of chain) → D-Alanine + two linked disacharide pentapeptide and tetrapeptide murein units (uncrosslinked, middle of chain) in the cytosol. murein D,D-carboxypeptidase (murein5p5p) (periplasm) (EC 3.4.16.4), encoded by PCC7424_1196 or PCC7424_2382 or PCC7424_4333 or PCC7424_4925 or PCC7424_1041.
- H2O + O2 + D-Alanine → NH3 + H2O2 + Pyruvate in the cytosol. D-alanine:oxygen oxidoreductase (deaminating) (EC 1.4.3.19), encoded by PCC7424_1568.
- Pyruvate + CoA + 2 Oxidized ferredoxin → H+ + CO2 + Acetyl-CoA + 2 Reduced ferredoxin in the cytosol. pyruvate synthase (EC 1.2.7.1), encoded by PCC7424_1261.
- H+ + NADP + 2 Reduced ferredoxin ⇌ NADPH + 2 Oxidized ferredoxin in the cytosol. ferredoxin-NADP reductase (EC 1.18.1.2), encoded by (PCC7424_0512 and PCC7424_5201) or (PCC7424_3794 and PCC7424_5201) or (PCC7424_1772 and PCC7424_5201) or (PCC7424_2108 and PCC7424_5201) or (PCC7424_1089 and PCC7424_5201) or (PCC7424_1091 and PCC7424_5201).
- 2 Oxidized ferredoxin + H2 → 2 H+ + 2 Reduced ferredoxin in the cytosol. Uptake Hydrogenase (EC 1.12.7.2), encoded by PCC7424_1818 and PCC7424_1817.
- 7 H+ + Sulfite + 6 Reduced ferredoxin → 3 H2O + H2S + 6 Oxidized ferredoxin in the cytosol. ferredoxin-sulfite reductase (EC 1.8.7.1), encoded by PCC7424_2931.
- 2 NADPH + 2 S-Adenosyl-L-methionine + 4 Oxidized ferredoxin + CoproporphyrinogenIII → 2 H+ + 2 CO2 + 2 NADP + 2 L-Methionine + 4 Reduced ferredoxin + ProtoporphyrinogenIX + 2 5'-Deoxyadenosine in the cytosol. Oxygen Independent coproporphyrinogen-III oxidase, encoded by PCC7424_2603 or PCC7424_4462.
- H2O + L-Methionine + trdox ⇌ trdrd + L-Methionine (S)-S-oxide in the cytosol. L-methionine:thioredoxin-disulfide S-oxidoreductase (EC 1.8.4.11), encoded by PCC7424_2709 or PCC7424_4995.
- 1.5 O2 + ProtoporphyrinogenIX → 3 H2O + Protoporphyrin in the cytosol. protoporphyrinogen oxidase (aerobic) (EC 1.3.3.4), encoded by PCC7424_4934.
- O2 + 4 H+ + 4 Reduced ferredoxin → 2 H2O + 4 Oxidized ferredoxin in the cytosol. Mehler reaction, ferredoxin dependent, encoded by PCC7424_1459 and PCC7424_2966.
- H2O + two linked disacharide tetrapeptide and tripeptide murein units (uncrosslinked, middle of chain) ⇌ D-Alanine + two linked disacharide tripeptide murein units (uncrosslinked, middle of chain) in the cytosol. murein L,D-carboxypeptidase (murein4p3p) (periplasm) (EC 3.4.17.13), encoded by PCC7424_2258 or PCC7424_2668.
- H2O + two linked disacharide pentapeptide and tetrapeptide murein units (uncrosslinked, middle of chain) → D-Alanine + two linked disacharide tetrapeptide murein units (uncrosslinked, middle of chain) in the cytosol. murein D,D-carboxypeptidase (murein5p4p) (periplasm) (EC 3.4.16.4), encoded by PCC7424_1196 or PCC7424_2382 or PCC7424_4333 or PCC7424_4925 or PCC7424_1041.
- H2O + two linked disacharide tetrapeptide murein units (uncrosslinked, middle of chain) → D-Alanine + two linked disacharide tetrapeptide and tripeptide murein units (uncrosslinked, middle of chain) in the cytosol. murein L,D-carboxypeptidase (murein4p4p) (periplasm) (EC 3.4.17.13), encoded by PCC7424_2258 or PCC7424_2668.
- H2O + Arylsulfate → H+ + Sulfate + Phenol in the cytosol. Phenol sulfate sulfohydrolase (EC 3.1.6.1), encoded by PCC7424_1202 or PCC7424_3832.
- H2O + ATP + GTP + Sulfate → PPi + Phosphate + GDP + APS in the cytosol. Sulfate adenyltransferase (EC 2.7.7.4), encoded by PCC7424_0758 and PCC7424_3431.
- H2O + O2 + N-Ethylglycine → H2O2 + Glyoxalate + Ethylamine in the cytosol. N-ethylglycine:oxygen oxidoreductase (deaminating) (EC 1.4.3.19), encoded by PCC7424_1568.
- H2O + O2 + Sarcosine → H2O2 + Glyoxalate + Methanamine in the cytosol. sarcosine:oxygen oxidoreductase (deaminating) (EC 1.4.3.19), encoded by PCC7424_1568.
- H2O + Globoside → N-Acetyl-D-chondrosamine + Trihexosylceramide in the cytosol. Trihexosylceramide N-acetylhexosaminohydrolase (EC 3.2.1.52), encoded by PCC7424_1868.
- H2O + two disacharide linked murein units, pentapeptide crosslinked tetrapeptide (A2pm->D-ala) (middle of chain) ⇌ Ala-Ala + two disacharide linked murein units, tripeptide crosslinked tetrapeptide (A2pm->D-ala) (middle of chain) in the cytosol. murein L,D-carboxypeptidase (murein5px4p) (periplasm) (EC 3.4.17.13), encoded by PCC7424_2258 or PCC7424_2668.
- H2O + two disacharide linked murein units, pentapeptide corsslinked tripeptide (A2pm->A2pm) (middle of chain) ⇌ Ala-Ala + two disacharide linked murein units, tripeptide crosslinked tripeptide (A2pm->A2pm) (middle of chain) in the cytosol. murein L,D-carboxypeptidase (murein5px3p) (periplasm) (EC 3.4.17.13), encoded by PCC7424_2258 or PCC7424_2668.
- H2O + NAD + L-Isoleucine ⇌ NH3 + NADH + H+ + (R)-2-Oxo-3-methylpentanoate in the cytosol. isoleucine dehydrogenase (EC 1.4.1.9), encoded by PCC7424_2278.
- H2O + Amide → NH3 + Carboxylic acid in the cytosol. rxn07056 (EC 3.5.1.19), encoded by PCC7424_2694.
- H2O2 + Methanol → 2 H2O + Formaldehyde in the cytosol. Hydorogen-peroxide:hydrogen-peroxide oxidoreductase (EC 1.11.1.7), encoded by PCC7424_2867.
- Maltose + Maltohexaose ⇌ D-Glucose + Maltoheptaose in the cytosol. Amylomaltase (maltohexaose) (EC 2.4.1.25), encoded by PCC7424_2921 or PCC7424_4956.
- S-Adenosyl-L-methionine + DNA cytosine → H+ + S-Adenosyl-homocysteine + DNA N4-methylcytosine in the cytosol. S-Adenosyl-L-methionine:DNA-cytosine N-methyltransferase (EC 2.1.1.113), encoded by PCC7424_3012.
- NADP + 7,8-Dihydrobiopterin ⇌ H+ + NADPH + Sepiapterin in the cytosol. 7,8-Dihydrobiopterin:NADP+ oxidoreductase (EC 1.1.1.153), encoded by PCC7424_3351.
- H2O + alpha-L-Fucoside → Alcohol + L-Fucose in the cytosol. alpha-L-fucoside fucohydrolase (EC 3.2.1.51), encoded by PCC7424_3467.
- H2O + N-Acyl-L-aspartate → L-Aspartate + Carboxylic acid in the cytosol. N-Acyl-L-aspartate amidohydrolase (EC 3.5.1.15), encoded by PCC7424_3769.
- L-Aspartate + ATP + L-arginine-L-aspartate monomer of cyanophycin → ADP + Phosphate + Cyanophycin monomer with aspartate in the cytosol. Cyanophycin synthase (L-aspartate adding), encoded by PCC7424_0873.
- ATP + L-Arginine + Cyanophycin monomer with aspartate → H+ + ADP + Phosphate + Cyanophycin dimer in the cytosol. Cyanophycin synthase (L-arginine adding), encoded by PCC7424_0873.
- H2O + Cyanophycin dimer → 2 L-arginine-L-aspartate monomer of cyanophycin in the cytosol. Cyanophycinase, encoded by PCC7424_0874.
- L-Aspartate + ATP + L-Arginine → ADP + Phosphate + L-arginine-L-aspartate monomer of cyanophycin in the cytosol. Cyanophycin monomer synthesis, encoded by PCC7424_0873.
- H2O + Taurodeoxycholate ⇌ Taurine + Deoxycholate in the cytosol. Taurodeoxycholate amidohydrolase (EC 3.5.1.24), encoded by PCC7424_4062.
- H2O + Glycodeoxycholate ⇌ Glycine + Deoxycholate in the cytosol. Glycodeoxycholate amidohydrolase (EC 3.5.1.24), encoded by PCC7424_4062.
- H+ + Glycine + Lipoamide ⇌ CO2 + S-aminomethyldihydrolipoamide in the cytosol. glycine-cleavage complex (lipoamide), mitochondrial (EC 1.4.4.2), encoded by PCC7424_4759.
- Tetrahydrofolate + S-aminomethyldihydrolipoamide → NH3 + 5-10-Methylenetetrahydrofolate + Dihydrolipoamide in the cytosol. glycine-cleavage system (lipoamide) irreversible, mitochondrial (EC 2.1.2.10), encoded by PCC7424_1156 and PCC7424_4759 and PCC7424_0247 and (PCC7424_1989 or PCC7424_1647).
- FADH2 + 5-10-Methylenetetrahydrofolate ⇌ FAD + 5-Methyltetrahydrofolate in the cytosol. 5-Methyltetrahyfrofolate:(acceptor) oxidoreductase (EC 1.5.1.20), encoded by PCC7424_0350.
- NAD + Dihydrolipoamide ⇌ NADH + H+ + Lipoamide in the cytosol. Dihydrolipoamide:NAD+ oxidoreductase (EC 1.8.1.4), encoded by PCC7424_0247.
- FAD + Dihydrolipoamide ⇌ H+ + FADH2 + Lipoamide in the cytosol. Dihydrolipoamide:FAD+ oxidoreductase (EC 1.8.1.4), encoded by PCC7424_0247.
- NADP + 2-Keto-D-gluconic acid ⇌ H+ + NADPH + 2,5-diketo-D-gluconate in the cytosol. 2-dehydro-D-gluconate:NADP+ 2-oxidoreductase (EC 1.1.1.274), encoded by PCC7424_4115.
- UDP-glucose + (Glycerophosphate)n ⇌ UDP + alpha-D-Glucosylpoly(glycerol phosphate) in the cytosol. UDPglucose:poly(glycerol-phosphate) alpha-D-glucosyltransferase (EC 2.4.1.52), encoded by PCC7424_4198.
- 45 UDP-glucose + Prenol-45n teichoic acid ⇌ 45 UDP + Prenol-45n teichoic acid-glucose substituted in the cytosol. Poly(glycerol-phosphate) alpha-glucosyltransferase (EC 2.4.1.52), encoded by PCC7424_4198.
- 24 UDP-glucose + Palmitoyllipoteichoic acid (n=24), linked, unsubstituted ⇌ 24 UDP + Palmitoyllipoteichoic acid (n=24), linked, glucose substituted in the cytosol. palmitoyl-lipoteichoic acid synthesis (n=24), linked, glucose substituted (EC 2.4.1.52), encoded by PCC7424_4198.
- 24 UDP-glucose + Myristoyllipoteichoic acid (n=24), linked, unsubstituted ⇌ 24 UDP + Myristoyllipoteichoic acid (n=24), linked, glucose substituted in the cytosol. myristoyl-lipoteichoic acid synthesis (n=24), linked, glucose substituted (EC 2.4.1.52), encoded by PCC7424_4198.
- 24 UDP-glucose + Stearoyllipoteichoic acid (n=24), linked, unsubstituted ⇌ 24 UDP + Stearoyllipoteichoic acid (n=24), linked, glucose substituted in the cytosol. stearoyl-lipoteichoic acid synthesis (n=24), linked, glucose substituted (EC 2.4.1.52), encoded by PCC7424_4198.
- 24 UDP-glucose + Isoheptadecanoyllipoteichoic acid (n=24), linked, unsubstituted ⇌ 24 UDP + Isoheptadecanoyllipoteichoic acid (n=24), linked, glucose substituted in the cytosol. isoheptadecanoyl-lipoteichoic acid synthesis (n=24), linked, glucose substituted (EC 2.4.1.52), encoded by PCC7424_4198.
- 24 UDP-glucose + Anteisoheptadecanoyllipoteichoic acid (n=24), linked, unsubstituted ⇌ 24 UDP + Anteisoheptadecanoyllipoteichoic acid (n=24), linked, glucose substituted in the cytosol. anteisoheptadecanoyl-lipoteichoic acid synthesis (n=24), linked, glucose substituted (EC 2.4.1.52), encoded by PCC7424_4198.
- 24 UDP-glucose + Isotetradecanoyllipoteichoic acid (n=24), linked, unsubstituted ⇌ 24 UDP + Isotetradecanoyllipoteichoic acid (n=24), linked, glucose substituted in the cytosol. isotetradecanoyl-lipoteichoic acid synthesis (n=24), linked, glucose substituted (EC 2.4.1.52), encoded by PCC7424_4198.
- 24 UDP-glucose + Isopentadecanoyllipoteichoic acid (n=24), linked, unsubstituted ⇌ 24 UDP + Isopentadecanoyllipoteichoic acid (n=24), linked, glucose substituted in the cytosol. isopentadecanoyl-lipoteichoic acid synthesis (n=24), linked, glucose substituted (EC 2.4.1.52), encoded by PCC7424_4198.
- 24 UDP-glucose + Anteisopentadecanoyllipoteichoic acid (n=24), linked, unsubstituted ⇌ 24 UDP + Anteisopentadecanoyllipoteichoic acid (n=24), linked, glucose substituted in the cytosol. anteisopentadecanoyl-lipoteichoic acid synthesis (n=24), linked, glucose substituted (EC 2.4.1.52), encoded by PCC7424_4198.
- 24 UDP-glucose + Isohexadecanoyllipoteichoic acid (n=24), linked, unsubstituted ⇌ 24 UDP + Isohexadecanoyllipoteichoic acid (n=24), linked, glucose substituted in the cytosol. isohexadecanoyl-lipoteichoic acid synthesis (n=24), linked, glucose substituted (EC 2.4.1.52), encoded by PCC7424_4198.
- H2O + GA1 → Galactose + GA2 in the cytosol. Gal-beta1->3GalNAc-beta1->4Gal-beta1->4Glc-beta1->1'Cer (EC 3.2.1.23), encoded by PCC7424_4426.
- H2O + GA2 → N-Acetyl-D-chondrosamine + LacCer in the cytosol. beta-D-Galactosyl-1,4-beta-D-glucosylceramide (EC 3.2.1.52), encoded by PCC7424_1868.
- H2O + Galactosylglycerol → Glycerol + Galactose in the cytosol. Galactosylglycerol galactohydrolase (EC 3.2.1.23), encoded by PCC7424_4426.
- H2O + Lactose-6-phosphate → H+ + Phosphate + LACT in the cytosol. Lactose 6-phosphate galactohydrolase (EC 3.2.1.23), encoded by PCC7424_4426.
- H2O + LACT → D-Glucose + Galactose in the cytosol. Lactose galactohydrolase (EC 3.2.1.23), encoded by PCC7424_4426.
- H2O + GM1 → Galactose + GM2 in the cytosol. D-Galactosyl-N-acetyl-D-galactosaminyl-(N-acetylneuraminyl)-D- (EC 3.2.1.23), encoded by PCC7424_4426.
- H2O + L-Arginyl-protein ⇌ NH3 + Protein L-citrulline in the cytosol. Protein arginine iminohydrolase (EC 3.5.3.15), encoded by PCC7424_4763.
- H2O + sn-glycero-3-Phospho-1-inositol → Glycerol-3-phosphate + L-Inositol in the cytosol. sn-Glycero-3-phospho-1-inositol glycerophosphohydrolase (EC 3.1.4.46), encoded by PCC7424_5253 or PCC7424_0695.
- H2O + Glycerophosphodiester → Glycerol-3-phosphate + Alcohol in the cytosol. Glycerophosphodiester glycerophosphohydrolase (EC 3.1.4.46), encoded by PCC7424_5253 or PCC7424_0695.
- H2O + Glycerophosphoserine → Glycerol-3-phosphate + L-Serine in the cytosol. Glycerophosphodiester phosphodiesterase (Glycerophosphoserine) (EC 3.1.4.46), encoded by PCC7424_5253 or PCC7424_0695.
- ATP + RNA 3'-terminal-phosphate → PPi + AMP + RNA terminal-2',3'-cyclic-phosphate in the cytosol. RNA-3'-phosphate:RNA ligase (cyclizing, AMP-forming) (EC 6.5.1.4), encoded by PCC7424_1826.
- Dethiobiotin + S-Adenosyl-L-methionine + S → H+ + BIOT + L-Methionine + 5'-Deoxyadenosine in the cytosol. Biotin synthase (EC 2.8.1.6), encoded by PCC7424_4971.
- 2 Oxidized plastocyanin + Plastoquinol-9 ⇌ Plastoquinone A + 2 Reduced plastocyanin in the cytosol. Plastoquinol:oxidized-plastocyanin oxidoreductase (EC 1.10.9.1), no gene assigned.
- Lycopene → beta-Carotene in the cytosol. rxn11573, no gene assigned.
- H+ + 2-Oxobutyrate → CO2 + Propanal in the cytosol. rxn2ketop (EC 4.1.1.1), encoded by PCC7424_4879.
- NADH + H+ + Propanal ⇌ NAD + Optal in the cytosol. Propanol dehydrogenase (EC 1.1.1.2), encoded by PCC7424_5710 or PCC7424_3972.
- NADH + H+ + Propanal ⇌ NAD + Optal in the cytosol. rxn02527p (EC 1.1.1.-), encoded by PCC7424_5216.
- H+ + NADPH + Propanal ⇌ NADP + Optal in the cytosol. rxn02528p (EC 1.1.1.-), encoded by PCC7424_5216.
- H2O + FAD + Betaine aldehyde → H+ + FADH2 + BET in the cytosol. Choline:(acceptor) 1-oxidoreductase (EC 1.1.99.1), encoded by PCC7424_4708 or PCC7424_4709.
- FADH2 + Betaine aldehyde → FAD + Choline in the cytosol. choline dehydrogenase (FAD-dependent) (EC 1.1.99.1), encoded by PCC7424_4708 or PCC7424_4709.
- Pyrroloquinoline-quinone + Choline → PQQH2 + Betaine aldehyde in the cytosol. Choline:(PQQ) 1-oxidoreductase (EC 1.1.99.1), encoded by PCC7424_4708 or PCC7424_4709.
- H2O + Pyrroloquinoline-quinone + Betaine aldehyde → H+ + PQQH2 + BET in the cytosol. Choline 1-oxidoreductase (EC 1.1.99.1), encoded by PCC7424_4708 or PCC7424_4709.